Organism: Homo sapiens
Source: DisGeNet, disease

Members (4):
1. RAB18, RAB3GAP1, RAB3GAP2, TBC1D20

Category: Warburg Sjo Fledelius syndrome